NE58018
Type: synthetic organic

Targets:
1. farnesyl diphosphate synthase [FDPS] (inhibitor, inhibition; pIC50 8.0; human; PMID 18327899)
2. farnesyl diphosphate synthase [FDPS] (inhibitor, inhibition; pIC50 6.5; human; PMID 18327899)
3. farnesyl diphosphate synthase [FDPS] (inhibitor, inhibition; pKi 9.1; human; PMID 18327899)
4. farnesyl diphosphate synthase [FDPS] (inhibitor, inhibition; pKi 7.2; human; PMID 18327899)